Gpr52 (MGI:MGI:3643278)
GO-CAM causal activity model. Organism: Mus musculus.

Annotated activities:
- Gpr52 acts causally upstream of or within locomotory behavior [mutant phenotype: PMID 24587241]